# Nantenine
KEGG compound C19985

[Properties]
- Formula: C20H21NO4
- Exact mass: 339.1471
- Mol weight: 339.38

[Classification]
- Phytochemical compounds > Alkaloids > Alkaloids derived from tyrosine > Isoquinoline alkaloids
- Natural toxins > Phytotoxins > Alkaloids > Others

[Cross-references]
- CAS: 2565-01-7
- PubChem: 135626451
- KNApSAcK: C00025953 C00027150
